Organism: Agathobacter rectalis (strain ATCC 33656 / DSM 3377 / JCM 17463 / KCTC 5835 / VPI 0990) (Eubacterium rectale)

Sub-pathway: malonyl-CoA from acetyl-CoA
Step 1 of 1: Acetyl-coenzyme A carboxylase carboxyl transferase subunits beta/alpha, gene accD (EUBREC_3141), UniProt C4Z8P1, EC 2.1.3.15
  N(6)-carboxybiotinyl-L-lysyl-[protein] + acetyl-CoA = N(6)-biotinyl-L-lysyl-[protein] + malonyl-CoA [RHEA:54728]
  Cofactors: Zn(2+)
  Location: Cytoplasm

Pathway: malonyl-CoA biosynthesis (lipid metabolism) in Agathobacter rectalis (strain ATCC 33656 / DSM 3377 / JCM 17463 / KCTC 5835 / VPI 0990) (Eubacterium rectale).
